# Talastine (INN)
KEGG drug D07399

[Properties]
- Formula: C19H21N3O
- Exact mass: 307.1685
- Mol weight: 307.39

[Efficacy]
- Antiallergic

[Classification]
- Anatomical Therapeutic Chemical (ATC) classification > R RESPIRATORY SYSTEM > R06 ANTIHISTAMINES FOR SYSTEMIC USE > R06A ANTIHISTAMINES FOR SYSTEMIC USE > R06AB Substituted alkylamines > R06AB07 Talastine

[Comment]
- ATC code: R06AB07

[Cross-references]
- CAS: 16188-61-7
- PubChem: 51091735
- LigandBox: D07399
- NIKKAJI: J9.030A
